Regulon: sigH regulon
Organism: Corynebacterium glutamicum ATCC 13032
Source: Abasy Atlas
Regulator gene: cg0876

Activated targets (2):
- cg2736, bacterioferritin comigratory oxidoreductase: strong evidence
- arnA2: strong evidence

Targets with no stated sign (142):
- dnaJ1 (cg2515), molecular chaperone DnaJ: strong evidence
- cg2949, hypothetical protein: strong evidence
- cg0699, inosine 5'-monophosphate dehydrogenase: strong evidence
- whcE (cg0878), hypothetical protein: strong evidence
- cg3405: strong evidence
- cg2835, acetyltransferase: strong evidence
- ctaF (cg2408), hypothetical protein: weak evidence
- clpX (cg2620), ATP-dependent protease ATP-binding subunit ClpX: strong evidence
- ctaC (cg2409), cytochrome C oxidase chain II: strong evidence
- sufD (cg1763), components of an uncharacterized iron-regulated ABC-type transporter: weak evidence
- cg2434: weak evidence
- clgR (cg2152), transcriptional regulator: strong evidence
- sufR (cg1765), transcriptional regulator: strong evidence
- cg2331: weak evidence
- cg2538, alkanal monooxygenase subunit alpha: strong evidence
- cg1730, protease subunit, stomatin/prohibitin-like protein: strong evidence
- sufU (cg1760), NifU homologs involved in Fe-S cluster formation: weak evidence
- clpC (cg2963), ATP-dependent protease: strong evidence
- clpB (cg3079), ATP-dependent protease: strong evidence
- dnaJ2 (cg3098), molecular chaperone DnaJ: weak evidence
- cg1671, hypothetical protein: strong evidence
- atpH (cg1365), ATP synthase F0F1 subunit delta: strong evidence
- cg2838: strong evidence
- atpC (cg1369), ATP synthase F0F1 subunit epsilon: strong evidence
- atpA (cg1366), ATP synthase F0F1 subunit alpha: strong evidence
- atpG (cg1367), ATP synthase F0F1 subunit gamma: strong evidence
- atpF (cg1364), ATP synthase F0F1 subunit B: strong evidence
- atpE (cg1363), ATP synthase F0F1 subunit C: strong evidence
- atpD (cg1368), ATP synthase F0F1 subunit beta: strong evidence
- cg1436, acetolactate synthase 3 regulatory subunit: weak evidence
- hemC (cg0498), porphobilinogen deaminase: weak evidence
- nadA (cg1216), quinolinate synthetase: weak evidence
- hemA (cg0497), glutamyl-tRNA reductase: strong evidence
- grpE (cg3099), heat shock protein GrpE: weak evidence
- ftsH (cg2984), cell-division protein (ATP-dependent Zn metallopeptidase): strong evidence
- cg2329, coenzyme F420-dependent N5,N10-methylene tetrahydromethanopterin reductase or related flavin-dependent: strong evidence
- cg1708, hypothetical protein: weak evidence
- cg0614, hypothetical protein: weak evidence
- cg0617, hypothetical protein: strong evidence
- cg0616, formate dehydrogenase accessory protein: weak evidence
- cg0184, hypothetical protein: weak evidence
- cg0612, 2,5-diketo-D-gluconic acid reductase: weak evidence
- cg2194, mycothione reductase: strong evidence
- mpx (cg2867), glutathione peroxidase: strong evidence
- cg3429, inner membrane protein translocase component YidC: strong evidence
- lppS (cg2720), ErfK/YbiS/YcfS/YnhG family lipoprotein: strong evidence
- cg3423, thioredoxin: strong evidence
- cg2106, hypothetical protein: strong evidence
- cg1799, riboflavin synthase subunit alpha: strong evidence
- sigA (cg2092), RNA polymerase sigma factor: strong evidence
- murI (cg2762), glutamate racemase: strong evidence
- sigB (cg2102), RNA polymerase sigma factor SigB: strong evidence
- sigE (cg1271), RNA polymerase sigma factor SigE: weak evidence
- sigH (cg0876), RNA polymerase sigma factor RpoE: strong evidence
- cg1282, hypothetical protein: strong evidence
- sigM (cg3420), RNA polymerase sigma-70 factor, ECF subfamily: strong evidence
- cg1215, nicotinate-nucleotide pyrophosphorylase: weak evidence
- cg2126: strong evidence
- cg1362, ATP synthase F0F1 subunit A: strong evidence
- prfA (cg1355), peptide chain release factor 1: weak evidence
- cg1360: weak evidence
- sufC (cg1762), Iron-regulated ABC transporter ATPase subunit: weak evidence
- cg3299, thioredoxin: strong evidence
- cg2912, ABC-type cobalamin/Fe3+-siderophores transport system, ATPase component: strong evidence
- cg2661, hypothetical protein: strong evidence
- mshC (cg1709), cysteinyl-tRNA synthetase: strong evidence
- pup (cg1689), hypothetical protein: strong evidence
- cg1179: strong evidence
- cg1398, hypothetical protein: weak evidence
- prmC (cg1356), rRNA or tRNA methylase: weak evidence
- cg3344, hypothetical protein: strong evidence
- cg1640, CBS domain-containing protein: strong evidence
- cg1555: strong evidence
- ispG (cg2206), 4-hydroxy-3-methylbut-2-en-1-yl diphosphate synthase: strong evidence
- cg1764, component of an uncharacterized iron-regulated ABC-type transporter: weak evidence
- cg1375, thioredoxin: strong evidence
- thrB (cg1338), homoserine kinase: strong evidence
- pafA (cg1688), proteasome component: strong evidence
- cg0018, hypothetical protein: strong evidence
- cg2330, ribosome-associated heat shock protein implicated in the recycling of the 50S subunit S4-like protein: weak evidence
- cg1245, hypothetical protein: strong evidence
- cg3357, tryptophan-specific permease, 5-methyltryptophan resistance: strong evidence
- sufS (cg1761), cysteine desulfhydrase / selenocysteine lyase: weak evidence
- cg0404, nitroreductase: weak evidence
- cg1358, translation factor (SUA5): weak evidence
- cg2332, hypothetical protein: strong evidence
- cg1778, glucose-6-phosphate 1-dehydrogenase: weak evidence
- cg1560, excinuclease ABC subunit A: strong evidence
- cg2267, hypothetical protein: strong evidence
- cg0928, ABC-type cobalamin/Fe3+-siderophores transport system, ATPase component: strong evidence
- cg2263: strong evidence
- cg1776, transaldolase: strong evidence
- nrtR (cg1218), ADP-ribose pyrophosphatase: weak evidence
- rlmN (cg2214), ribosomal RNA large subunit methyltransferase N: strong evidence
- msrA (cg3236), methionine sulfoxide reductase A: strong evidence
- cg2514, 16S ribosomal RNA methyltransferase RsmE: weak evidence
- cg2487, hypothetical protein: strong evidence
- cg2489, DNA primase: strong evidence
- hspR (cg3097), transcriptional regulator MERR family: weak evidence
- cg2078, hypothetical protein: strong evidence
- cg2177, nucleic-acid-binding protein implicated in transcription termination: strong evidence
- cg3078, hypothetical protein: strong evidence
- cg2076, hypothetical protein: strong evidence
- dnaK (cg3100), molecular chaperone DnaK: strong evidence
- cseE (cg1272), hypothetical protein: weak evidence
- cg1359, membrane protein, UDP-N-acetylmuramyl pentapeptide phosphotransferase/UDP-N-acetylglucosamine-1-pho: weak evidence
- mnmA (cg1397), tRNA-specific 2-thiouridylase MnmA: strong evidence
- cg1354, transcription termination factor Rho: strong evidence
- cg1353, long-chain-fatty-acid--CoA ligase: strong evidence
- cg0877: strong evidence
- trxB (cg3422), thioredoxin reductase: strong evidence
- cg1726, methylmalonyl-COA mutase small subunit: strong evidence
- cg3378, hypothetical protein: strong evidence
- cg2397: strong evidence
- cg1759: weak evidence
- adhA (cg3107), Zn-dependent alcohol dehydrogenase: strong evidence
- cg2619, permease: weak evidence
- cg2411, hypothetical protein: strong evidence
- cg1182, hypothetical protein: weak evidence
- cg0378, phage-associated protein: weak evidence
- cg1181: weak evidence
- lipA (cg2423), lipoyl synthase: strong evidence
- cg2247: strong evidence
- cg1127: strong evidence
- cg1289, major facilitator superfamily permease: weak evidence
- cg1288, major facilitator superfamily permease: strong evidence
- cg2810: strong evidence
- cg1687: weak evidence
- cg1686, transcriptional regulator: weak evidence
- ilvD (cg1432), dihydroxy-acid dehydratase: strong evidence
- cg1569, sn-glycerol-3-phosphate transport system permease: strong evidence
- ilvC (cg1437), ketol-acid reductoisomerase: weak evidence
- ilvB (cg1435), acetolactate synthase 1 catalytic subunit: strong evidence
- cg0561, preprotein translocase subunit SecE: strong evidence
- cg2342: weak evidence
- cg2380, hypothetical protein: strong evidence
- clpP2 (cg2645), ATP-dependent Clp protease proteolytic subunit: strong evidence
- clpP1 (cg2644), ATP-dependent Clp protease proteolytic subunit: strong evidence
- cg2301: strong evidence
- cg1096, hypothetical protein: strong evidence
- cg1214, cysteine sulfinate desulfinase/cysteine desulfurase: weak evidence
- cg3143, hypothetical protein: strong evidence
